Oxygenation: reactions of human microbiome metabolites

Source: MiMeDB, the Microbial Metabolites Database

Reactions (main precursor => main product):
Hydrogen Ion => Water; enzyme: FAD-dependent monooxygenase aptC; found in 1 microbe; source RHEA
Hydrogen Ion => Water; enzyme: FAD-dependent monooxygenase adaC; found in 2 microbes, among them Aspergillus niger; source RHEA
protoaustinoid A => Berkeleyone A; enzyme: FAD-binding monooxygenase ausB; found in 3 microbes, among them Penicillium brasilianum, Aspergillus calidoustus, Aspergillus nidulans; source RHEA
preaustinoid A => preaustinoid A1; enzyme: FAD-binding monooxygenase ausC; found in 4 microbes, among them Penicillium brasilianum, Aspergillus calidoustus, Aspergillus nidulans; source RHEA
protoaustinoid B => preaustinoid A; enzyme: FAD-binding monooxygenase prhJ; found in 1 microbe, among them Penicillium brasilianum; source RHEA
verruculide C => verruculide C epoxide; enzyme: FAD-dependent monooxygenase cdmI; found in 1 microbe, among them Talaromyces verruculosus; source RHEA
4-farnesyl-3,5-dihydroxy-6-methylphthalide => Acetone; enzyme: ER-bound oxygenase mpaB'; found in 3 microbes, among them Penicillium brevicompactum, Penicillium roqueforti FM164; source RHEA
FMNH2 => Flavin mononucleotide; enzyme: Cytochrome P450 monooxygenase oblB; found in 2 microbes, among them Aspergillus stellatus, Bipolaris maydis; source RHEA